Caption: Model of how sucrose‐activated FvMAPK6 coordinates sugar and anthocyanin accumulation in strawberry fruit. During strawberry fruit development, FvMAPK6 exhibits a high level of phosphorylation, which is further enhanced by sucrose treatment. Specifically, sucrose‐activated FvMAPK6 forms a phosphorylation cascade with FvMKK4 that directly phosphorylates the transcriptional repressors FvMYB44.1 and FvMYB44.2. This phosphorylation attenuates their repressive function by promoting protein degradation and reducing transcriptional activity, thereby derepressing sugar accumulation and anthocyanin biosynthesis. Additionally, FvMAPK6 increases the protein abundance and phosphorylation‐mediated transport activity of the hexose transporter FvSWEET1, which further enhances sugar accumulation. In summary, FvMAPK6 acts as a sucrose‐responsive kinase that coordinates sugar and anthocyanin accumulation via a dual mechanism: (1) a transcriptional pathway mediated by direct phosphorylation of FvMYB44.1/44.2, and (2) a post‐translational pathway mediated by FvSWEET1 phosphorylation. Solid arrows represent regulatory relationships established in this study; dashed arrows indicate putative mechanisms based on current and prior evidence. The potential mechanism by which FvMAPK6‐generated endogenous sucrose functions as a signalling molecule to directly amplify downstream biological events remains to be elucidated in future studies
Paper: FvMAPK6‐Mediated FvMYB44s/FvSWEET1 Dual‐Layer Regulation Modulates Sugar Accumulation in Strawberry Fruit, With FvSPS3 Enabling Quality–Yield Balance. Qianqian Feng, et al. Plant Biotechnol J. 2026 Jun;24(6). PMC13205892, F7
Pathway figure: How sucrose‐activated FvMAPK6 coordinates sugar and anthocyanin accumulation in strawberry fruit
